Category: Several tumor cell lines
Organism: Homo sapiens
Source: UniProt tissue, tissue

Members (9):
1. APOBEC3G, ARL4C, CPEB1, DSTYK, PRSS53, RHEBL1, RNF11, SPZ1, ZNF268